Candidate Homo sapiens genes, from OCR of the figure and alias matching: NGF, DDR2, DIO2, JAK2, HIF1A, RUNX2, MMP13, SOX9, COL2A1

Caption: Overview of the processes of hypoxia and angiogenesis and the canonical fibroblast growth factor (FGF) signaling pathway and newly acquired insights into their relation to the development of the osteoarthritic (OA) chondrocyte hypertrophic phenotype. The processes and canonical FGF signaling pathway was updated with recent insights in the role of the processes of hypoxia and angiogenesis and the FGF signaling pathway in the hypertrohic switch occuring during OA development. In green pro-chondrogenic relations are shown, while pro-hypertrophic relations are depicted in red.
Paper: Recent Insights into the Contribution of the Changing Hypertrophic Chondrocyte Phenotype in the Development and Progression of Osteoarthritis. Ellen G. J. Ripmeester, et al. Front Bioeng Biotechnol. 2018;6:18. PMC5867295, F5
Pathway figure: Processes of hypoxia and angiogenesis and the canonical fibroblast growth factor (FGF) signaling pathway and newly acquired insights into their relation to the development of the osteoarthritic (OA) chondrocyte hypertrophic phenotype
